CHRM3
Organism: Homo sapiens
Protein name: Muscarinic acetylcholine receptor M3

Receptors in cell-cell communication lists:
- ARF1 (ADP-ribosylation factor 1): listed by Baccin 2019 (via LIANA), OmniPath ligrecextra; most lists have ligand and receptor the other way round; PMID 12799371